Reaction: undecaprenyl diphosphate (MNXM1364680) + Peptidoglycan subunit of Thermotoga maritima (MNXM148421) = Undecaprenyl-diphospho-N-acetylmuramoyl-(N-acetylglucosamine)-L-alanyl-gamma-D-glutamyl-L-lysyl-D-alanyl-D-alanine (MNXM728116)
Not balanced or not checked.
Compounds:
- undecaprenyl diphosphate (MNXM1364680; chebi:53042), C55H92O7P2, charge 0, SMILES CC(C)=CCCC(C)=CCCC(C)=CCCC(C)=CCCC(C)=CCCC(C)=CCCC(C)=CCCC(C)=CCCC(C)=CCCC(C)=CCCC(C)=CCOP(=O)(O)OP(=O)(O)O
- Peptidoglycan subunit of Thermotoga maritima (MNXM148421; biggM:peptido_TM)
- Undecaprenyl-diphospho-N-acetylmuramoyl-(N-acetylglucosamine)-L-alanyl-gamma-D-glutamyl-L-lysyl-D-alanyl-D-alanine (MNXM728116; biggM:uaaGgla)

The same reaction in each source database:
- BiGG: H+ + Undecaprenyl diphosphate + Peptidoglycan subunit of Thermotoga maritima = Undecaprenyl-diphospho-N-acetylmuramoyl-(N-acetylglucosamine)-L-alanyl-gamma-D-glutamyl-L-lysyl-D-alanyl-D-alanine

Names: Peptidoglycan subunit synthesis

Source identifiers: BiGG PPTGS_TM
MetaNetX MNXR103148
